Relations between molecules in a Homo sapiens pathway from PathBank.
The pairs below are inferred automatically from reactions and complexes. Any citations are for those, not for the pair itself.

- Each of ATP1A1, ATP1A2, ATP1A3, ATP1A4, ATP1B1, ATP1B2, ATP1B3 catalyses a step that precedes the step catalysed by ATP4A, ATP4B; SLC12A3 [PMID 2430951, 2477373, 2559024, 2838329, 8528245, 8670281 and 16 more]; SLC8A1 [PMID 1374913, 2430951, 2477373, 2559024, 2838329, 8021246 and 12 more].
- Each of ATP4A, ATP4B catalyses a step that precedes the step catalysed by ATP1A1, ATP1A2, ATP1A3, ATP1A4, ATP1B1, ATP1B2, ATP1B3, FXYD2, HCN4.
- Each of CACNA1C, CACNA2D2, CACNB1, TRPV5 catalyses a step that precedes the step catalysed by SLC8A1 [PMID 1309948, 1374913, 2457808, 2844759, 5961668, 6218823 and 54 more].
- Each of CACNA1G, CACNA1H catalyses a step that precedes the step catalysed by SLC8A1.
- CLCNKA catalyses a step that precedes the step catalysed by SLC12A3 [PMID 1315307, 1321750, 1379744, 1664410, 1849271, 2155780 and 51 more].
- CLIC2 catalyses a step that precedes the step catalysed by SLC12A3.
- FXYD2 catalyses a step that precedes the step catalysed by ATP4A, ATP4B; SLC12A3 [PMID 2430951, 2477373, 2559024, 2838329, 8528245, 8798450 and 11 more]; SLC8A1 [PMID 1374913, 2430951, 2477373, 2559024, 2838329, 8021246 and 12 more].
- HCN4 catalyses a step that precedes the step catalysed by ATP4A, ATP4B, SLC12A3, SLC8A1.
- SLC12A3 catalyses a step that precedes the step catalysed by ATP1A1, ATP1A2, ATP1A3, ATP1A4, ATP1B1, ATP1B2, ATP1B3 [PMID 2430951, 2477373, 2559024, 2838329, 8528245, 8670281 and 14 more]; CLCNKA [PMID 1315307, 1321750, 1379744, 1664410, 1849271, 2155780 and 49 more]; CLIC2, HCN4; FXYD2 [PMID 2430951, 2477373, 2559024, 2838329, 8528245, 8798450 and 9 more].
- SLC8A1 catalyses a step that precedes the step catalysed by ATP1A1, ATP1A2, ATP1A3, ATP1A4, ATP1B1, ATP1B2, ATP1B3, FXYD2 [PMID 1374913, 2430951, 2477373, 2559024, 2838329, 8021246 and 12 more]; CACNA1C, CACNA2D2, CACNB1, TRPV5 [PMID 1309948, 1374913, 2457808, 2844759, 5961668, 6218823 and 54 more]; CACNA1G, CACNA1H, HCN4.
- Each of AQP1, AQP2, AQP3 controls transport of the chemical water [PMID 1373524, 1510932, 3049610, 7503232, 7510718, 7526388 and 54 more].
- Each of ATP1A1, ATP1A2, ATP1A3, ATP1A4, ATP1B1, ATP1B2, ATP1B3 controls transport of the chemical sodium(1+) [PMID 2430951, 2477373, 2559024, 2838329, 8798450, 8918259 and 7 more]; potassium(1+) [PMID 2430951, 2477373, 2559024, 2838329, 8798450, 8833915 and 10 more].
- Each of ATP4A, ATP4B controls transport of the chemical potassium(1+) [PMID 1656976, 2160952, 7900835, 8045293, 18536934].
- Each of CACNA1C, CACNA2D2 controls transport of the chemical calcium(2+) [PMID 1309948, 2457808, 2844759, 5961668, 6218823, 7641683 and 63 more].
- Each of CACNA1G, CACNA1H controls transport of the chemical calcium(2+).
- Each of CACNB1, TRPV5 controls transport of the chemical calcium(2+) [PMID 1309948, 2457808, 2844759, 5961668, 6218823, 8107964 and 49 more].
- CLCNKA controls transport of the chemical chloride [PMID 1315307, 1321750, 1379744, 1664410, 1849271, 2155780 and 47 more].
- CLIC2 controls transport of the chemical chloride.
- FXYD2 controls transport of the chemical potassium(1+), sodium(1+) [PMID 2430951, 2477373, 2559024, 2838329, 8798450, 8918259 and 7 more].
- HCN4 controls transport of the chemical sodium(1+); potassium(1+) [PMID 9023774, 9230439, 9452476, 9831708, 10025409, 10219239 and 51 more].
- SLC12A3 controls transport of the chemical chloride [PMID 8528245, 8670281, 8812482, 12739168]; sodium(1+) [PMID 8528245, 8812482].
- SLC8A1 controls transport of the chemical calcium(2+), sodium(1+) [PMID 1374913, 8021246, 12406570, 20298697, 26421717].
- Found in complexes with one another: ATP1A1, ATP1A2, ATP1A3, ATP1A4, ATP1B1, ATP1B2, ATP1B3, FXYD2 [PMID 14681455, 18075585, 19542013, 21228272, 25772291, 35803952 and 1 more].
- Found in complexes with one another: ATP4A, ATP4B [PMID 14681455, 17255364, 19064992].

Genes (24): AQP1, AQP2, AQP3, ATP1A1, ATP1A2, ATP1A3, ATP1A4, ATP1B1, ATP1B2, ATP1B3, ATP4A, ATP4B, CACNA1C, CACNA1G, CACNA1H, CACNA2D2, CACNB1, CLCNKA, CLIC2, FXYD2, HCN4, SLC12A3, SLC8A1, TRPV5
Small molecules (5): calcium(2+); chloride; potassium(1+); sodium(1+); water

Pathway: Kidney Function - Distal Convoluted Tubule